Reaction: alpha-D-mannose 6-phosphate = Beta-D-Fructose 6-phosphate
Not balanced or not checked.
Compounds:
- alpha-D-mannose 6-phosphate (MNXM1364108; chebi:60332), C6H11O9P, charge -2, SMILES O=P([O-])([O-])OC[C@H]1O[C@H](O)[C@@H](O)[C@@H](O)[C@@H]1O
- Beta-D-Fructose 6-phosphate (MNXM730218; biggM:f6p_B)

The same reaction in each source database:
- BiGG: Beta-D-Fructose 6-phosphate = D-Mannose 6-phosphate

Names: D-mannose-6-phosphate aldose-ketose-isomerase; mannose-6-phosphate isomerase
EC numbers: 5.3.1.8 (mannose-6-phosphate isomerase)
Source identifiers: BiGG MPAKI
MetaNetX MNXR191979
